A biochemical reaction

## Equation
Thiosulfate + 2 Glutathione + H+ <=> Sulfite + Glutathione disulfide + Hydrogen sulfide

## Compounds
Glutathione (C00051, C10H17N3O6S)
H+ (C00080, H)
Sulfite (C00094, H2SO3)
Glutathione disulfide (C00127, C20H32N6O12S2)
Hydrogen sulfide (C00283, H2S)
Thiosulfate (C00320, HS2O3)

## Substrate-product pairs
Glutathione / Glutathione disulfide (RC00011)
Sulfite / Thiosulfate (RC02813)
Hydrogen sulfide / Thiosulfate (RC02823)

## Pathways
Glutathione metabolism (map00480)
Metabolic pathways (map01100)

The reaction described above: thiosulfate:thiol sulfurtransferase
KEGG reaction R01875

## Enzymes
thiosulfate---thiol sulfurtransferase (EC 2.8.1.3)

## Comment
intermediate (glutathione hydrodisulfide)

## Cross-references
RHEA: 14508
